iSFxv_1172: Lipopolysaccharide Biosynthesis Recycling
Organism: Shigella flexneri 2002017
2 reactions and 6 genes.

1. Phosphoethanolamine lipid IVa transport via vector periplasm to extracellular (ENLIPIDAt1ex)
   Periplasmic lipid A binding protein + 1' Phosphoethanolamin lipidIVa → 1' Phosphoethanolamin lipidIVa  (periplasm)
   Genes: (lptB [SFxv_3554] and SFxv_4611 and yjgQ [SFxv_4609]) or (lptB [SFxv_3554] and SFxv_4611 and yjgQ [SFxv_4609] and SFxv_3552)

2. Phosphoethanolamine lipid IVa transport via vector periplasm to extracellular (ENLIPIDAt2ex)
   1' Phosphoethanolamin lipidIVa [periplasm] → Periplasmic lipid A binding protein [periplasm] + 1' Phosphoethanolamin lipidIVa [extracellular space]
   Genes: imp [SFxv_0053] and rlpB [SFxv_0707]